OR8J1: pathway-derived functional interactions
Reactome functional interaction network. Organism: Homo sapiens.

OR8J1 is acted on by [activation] REEP1.
OR8J1 is functionally linked, without direction, to [same complex, shared input] RTP1, RTP2.